tRNA(Ala)-adenine37 aminohydrolase
KEGG reaction R10231

Equation:
tRNA(Ala) adenine + H2O <=> tRNA(Ala) hypoxanthine + Ammonia

Compounds:
- H2O (C00001, H2O)
- Ammonia (C00014, NH3)
- tRNA(Ala) hypoxanthine (C20458, C10H13N4O8P(C5H8O6PR)n(C5H8O6PR)n)
- tRNA(Ala) adenine (C20459)

Substrate-product pairs:
- tRNA(Ala) hypoxanthine / tRNA(Ala) adenine (RC00477)

Enzymes:
- tRNAAla(adenine37) deaminase (EC 3.5.4.34)

Orthologs:
- tRNA-specific adenosine deaminase 1 (TAD1, ADAT1, K15440): human ADAT1; budding yeast TAD1; Arabidopsis AT1G01760

Cross-references:
- RHEA: 50971
